Pathway: phylloquinone biosynthesis
Organism: Synechococcus sp. (strain CC9902)

Class: Cofactor biosynthesis

Member: 1,4-dihydroxy-2-naphthoyl-CoA hydrolase, gene Syncc9902_2116, UniProt Q3AVZ5, EC 3.1.2.28
  1,4-dihydroxy-2-naphthoyl-CoA + H2O = 1,4-dihydroxy-2-naphthoate + CoA + H(+) [RHEA:26309]
  Function: Catalyzes the hydrolysis of 1,4-dihydroxy-2-naphthoyl-CoA (DHNA-CoA) to 1,4-dihydroxy-2-naphthoate (DHNA), a reaction involved in phylloquinone (vitamin K1) biosynthesis.
  Evidence for the pathway: by sequence model
Member: 2-succinyl-5-enolpyruvyl-6-hydroxy-3-cyclohexene-1-carboxylate synthase, gene menD (Syncc9902_1334), UniProt Q3AVF6, EC 2.2.1.9
  isochorismate + 2-oxoglutarate + H(+) = 5-enolpyruvoyl-6-hydroxy-2-succinyl-cyclohex-3-ene-1-carboxylate + CO2 [RHEA:25593]
  Cofactors: Mg(2+), Mn(2+), thiamine diphosphate
  Evidence for the pathway: by sequence model
